MNXR172404: 3-hydroxybutyryl-CoA epimerase

Reaction: L-3-Hydroxy-4-trans-decenoyl-CoA = trans-2,trans-4-Decadienoyl-CoA + H2O
Not balanced or not checked.
Compounds:
- L-3-Hydroxy-4-trans-decenoyl-CoA (MNXM1099883; sabiorkM:30420)
- trans-2,trans-4-Decadienoyl-CoA (MNXM169267; sabiorkM:28938)
- H2O (WATER; mnx:WATER), H2O, charge 0, SMILES [H]O[H]
EC numbers: 5.1.2.3 (3-hydroxybutyryl-CoA epimerase)

The same reaction in each source database:
- SABIO-RK 14558: L-3-Hydroxy-4-trans-decenoyl-CoA = H2O + trans-2,trans-4-Decadienoyl-CoA
